pim2 (ZFIN:ZDB-GENE-000831-6)
GO-CAM causal activity model. Organism: Danio rerio.

Annotated activities:
- pim2 has ATP binding [sequence similarity: PMID 10079300]
- pim2 acts causally upstream of or within hemopoiesis [author statement without traceable support: PMID 10079300]
- pim2 acts causally upstream of or within protein phosphorylation [curator inference: PMID 10079300]
- pim2 has protein serine/threonine kinase activity [sequence similarity: PMID 10079300]